il22 soluble receptor signaling pathway
Signed pathway graph from BioCarta. Organism: Homo sapiens.
Genes (5): IL22, IL22RA2, JAK1, SOCS3, TYK2

- IL-22/IL-22/IL-10R2C/TYK2 is a complex of IL-10R2C/TYK2, IL22
- IL-22/IL-22/IL-22R1/JAK1 is a complex of IL-22R1/JAK1, IL22
- IL-22/IL-22R1/IL-22/IL-22/IL-10R2C/TYK2/JAK1/JAK1/IL-22/IL-22R1/IL-22/IL-22/IL-10R2C/TYK2/IL-22/IL-22 is a complex of IL-22/IL-22/IL-10R2C/TYK2, IL-22/IL-22/IL-22R1/JAK1
- IL-22BP/IL-22/IL-22 is a complex of IL22, IL22RA2
- STATS/STATS is a complex of IL-22/IL-22R1/IL-22/IL-22/IL-10R2C/TYK2/JAK1/JAK1/IL-22/IL-22R1/IL-22/IL-22/IL-10R2C/TYK2/IL-22/IL-22, STATs
- STATS/STATS activates or gives rise to (+) STATS/STATS
- STATS/STATS activates transcription of (+) SOCS3